Reaction: H2O + (4R,5S)-4,5,6-Trihydroxy-2,3-dioxohexanoate <-> CO2 + L-Xylonate (SABIO-RK)